Genome-wide RNAi Screen Reveals a New Role of a WNT/CTNNB1 Signaling Pathway as Negative Regulator of Virus-induced Innate Immune Responses
Genome-wide RNAi Screen Reveals a New Role of a WNT/CTNNB1 Signaling Pathway as Negative Regulator of Virus-induced Innate Immune Responses. Martin Baril, et al. PLoS Pathog. 2013 Jun;9(6):e1003416. PMC3681753, F8

Cellular mapping of gene products of 96 gene hits out of 114 that modulated endogenous IFNB1 expression either as Positive Regulators (71 PRs: Red) or as Negative Regulators (25 NRs: green) of the signaling pathway following SeV infection. PRs and NRs were positioned on a cell map and classified according to sub-cellular compartments and cellular function using annotation information from Gene Ontology, KEGG pathway, Uniprot, NCBI and Ingenuity pathway Analysis (IPA). The four functional groups are represented by different symbols: I - SeV specific (triangle), II - cytoplasmic dsRNA sensing (diamond), III - MAVS-dependent signaling (square) and IV - Nuclear import or transcription factor-dependent process (circle). Gene hits with knockdown efficiency confirmed by qRT-PCR with at least two independent shRNAs are highlighted in bold (41 PRs and 9NRs). The RLR and WNT signaling pathways are represented in light and dark blue respectively. Virus-induced activation of the WNT/CTNNB1 canonical-like pathway in feedback inhibition of antiviral innate responses is indicated in red.

Candidate Homo sapiens genes, from OCR of the figure and alias matching: SEMA3F, RNF135, NTF4, TRIM25, VWA2, PKD2L1, ATP2B3, TRAF6, PSMC4, FADD, TRAF3, CASP8, CASP10, PSMD2, TANK, ZDHHC17, THEM5, HAL, SSH3, SMS, MBD3, ORMDL3, MED12, POLR2A, ZFY, HSFY2, APC, CTNNB1, PHACTR3, PLEKHH1, MC2R, RHOH, FCGR3B, PCDHB2, TNK2, NEU3, SLC29A4, SLC38A12, TFR2, TMEM140
